SPI1 (SGD:S000000952)
GO-CAM causal activity model. Organism: Saccharomyces cerevisiae S288C.

Annotated activities:
- SPI1 acts in response to acidic pH [mutant phenotype: PMID 16980434]
- SPI1 has no recorded molecular function [no data found: GO_REF:0000015]
Other statements:
- SPI1 (located in cell periphery) [high throughput direct assay: PMID 26928762]
- SPI1 (located in fungal-type cell wall) [direct assay: PMID 9613572]